One subsystem of OptFlux repository model iOG654, a genome-scale metabolic model of Natronomonas pharaonis: 2 reactions.
The model file names no subsystems; reactions are grouped by the subsystem or pathway that their identifiers have in BiGG, VMH, KEGG or MetaCyc, so a group may be only a fragment of its pathway.

reaction | equation | compartment | EC | gene rule | PMID
(S)-3-Hydroxy-3-methylglutaryl-CoA acetoacetyl-CoA-lyase | (S)-3-Hydroxy-3-methylglutaryl-CoA + CoA + H+ ⇌ Acetyl-CoA + H2O + Acetoacetyl-CoA | intracellular | - | - | -
Succinyl-CoA:3-oxo-acid CoA-transferase | Succinyl-CoA + Acetoacetate ⇌ Succinate + Acetoacetyl-CoA | intracellular | - | - | -

Subsystem: Synthesis and degradation of ketone bodies